Role of odf2.L in Xenopus multiciliated cell development and function
Organism: Xenopus laevis
Type: Gene Ontology causal activity model
Note that the positive regulation of cell migration is specifically for MCCs (multiciliated cells) before they intercalate into the epidermis (as evidenced by reduced migration speeds in the MO odf2 knockdown condition). Could not find a biological process term to annotate the disruption of MCC spacing/patterning within the epidermis (also in odf2 MO knockdown)

Activities:
1. activity of odf2.L [PMID 39864486]
   is causally upstream of or within multi-ciliated epithelial cell differentiation [PMID 39864486]

2. activity of odf2.L [PMID 39864486]
   is causally upstream of or within ciliary basal body organization [PMID 39864486]

3. activity of odf2.L [PMID 39864486]
   is causally upstream of or within actin cytoskeleton organization [PMID 39864486]

4. activity of odf2.L [PMID 39864486]
   is causally upstream of or within cortical microtubule organization [PMID 39864486]

5. activity of odf2.L [PMID 39864486]
   is causally upstream of or within intermediate filament cytoskeleton organization [PMID 39864486]

6. activity of odf2.L [PMID 39864486]
   is causally upstream of or within regulation of cilium beat frequency involved in ciliary motility [PMID 39864486]

7. activity of odf2.L [PMID 39864486]
   is causally upstream of or within step 8 (ciliary transition zone assembly) [PMID 39864486]

8. ciliary transition zone assembly

9. activity of odf2.L [PMID 39864486]
   is causally upstream of or within epithelial cilium movement involved in extracellular fluid movement [PMID 39864486]

10. activity of odf2.L [PMID 39864486]
   is causally upstream of or within positive regulation of cell migration [PMID 39864486]

11. activity of odf2.L [PMID 39864486]
   is causally upstream of or within regulation of microtubule nucleation [PMID 39864486]

12. activity of odf2.L [PMID 39864486]
   is causally upstream of or within epithelial cell migration [PMID 39864486]
Other statements:
- odf2.L (located in centriolar subdistal appendage) [PMID 39864486]
- odf2.L (located in centrosome) [PMID 39864486]
- odf2.L (located in ciliary basal body) [PMID 39864486]

Gene products: odf2.L